DHFR: pathway-derived functional interactions
Reactome functional interaction network. Organism: Homo sapiens.

- DHFR is acted on by [expression control] SP2.